RHEA:53780: beta-muricholate + lithocholoyl-CoA = beta-muricholoyl-CoA + lithocholate

Left side:
- beta-muricholate [β-muricholate]: CHEBI:134119; formula C24H39O5, charge -1; SMILES C[C@H](CCC(=O)[O-])[C@H]1CC[C@H]2[C@@H]3[C@@H](O)[C@@H](O)[C@@H]4C[C@H](O)CC[C@]4(C)[C@H]3CC[C@]12C
- lithocholoyl-CoA [lithocholyl-CoA(4−)]: CHEBI:87438; formula C45H70N7O18P3S, charge -4; SMILES C[C@H](CCC(=O)SCCNC(=O)CCNC(=O)[C@H](O)C(C)(C)COP(=O)([O-])OP(=O)([O-])OC[C@H]1O[C@@H](n2cnc3c(N)ncnc32)[C@H](O)[C@@H]1OP(=O)([O-])[O-])[C@H]1CC[C@H]2[C@@H]3CC[C@@H]4C[C@H](O)CC[C@]4(C)[C@H]3CC[C@]12C
Right side:
- beta-muricholoyl-CoA [β-muricholoyl-CoA(4−)]: CHEBI:137668; formula C45H70N7O20P3S, charge -4; SMILES C[C@H](CCC(=O)SCCNC(=O)CCNC(=O)[C@H](O)C(C)(C)COP(=O)([O-])OP(=O)([O-])OC[C@H]1O[C@@H](n2cnc3c(N)ncnc32)[C@H](O)[C@@H]1OP(=O)([O-])[O-])[C@H]1CC[C@H]2[C@@H]3[C@@H](O)[C@@H](O)[C@@H]4C[C@H](O)CC[C@]4(C)[C@H]3CC[C@]12C
- lithocholate: CHEBI:29744; formula C24H39O3, charge -1; SMILES C[C@H](CCC(=O)[O-])[C@H]1CC[C@H]2[C@@H]3CC[C@@H]4C[C@H](O)CC[C@]4(C)[C@H]3CC[C@]12C
Reaction SMILES (left to right): [H][C@@]12CC[C@]([H])([C@H](C)CCC(=O)[O-])[C@@]1(C)CC[C@]1([H])[C@@]3(C)CC[C@@H](O)C[C@@]3([H])[C@H](O)[C@H](O)[C@@]21[H].[H][C@]12CC[C@@]3([H])[C@]4([H])CC[C@]([H])([C@]([H])(C)CCC(=O)SCCNC(=O)CCNC(=O)[C@H](O)C(C)(C)COP(=O)([O-])OP(=O)([O-])OC[C@H]5O[C@@H](N6C=NC7=C6N=CN=C7N)[C@H](O)[C@@H]5OP(=O)([O-])[O-])[C@@]4(C)CC[C@]3([H])[C@@]1(C)CC[C@@H](O)C2>>[H][C@]1([C@]([H])(C)CCC(=O)SCCNC(=O)CCNC(=O)[C@H](O)C(C)(C)COP(=O)([O-])OP(=O)([O-])OC[C@H]2O[C@@H](N3C=NC4=C3N=CN=C4N)[C@H](O)[C@@H]2OP(=O)([O-])[O-])CC[C@]2([H])[C@]1(C)CC[C@]1([H])[C@@]3(C)CC[C@@H](O)C[C@@]3([H])[C@H](O)[C@H](O)[C@@]21[H].[H][C@]12CC[C@]3([H])[C@]([H])(CC[C@@]4(C)[C@@]3([H])CC[C@]4([H])[C@H](C)CCC(=O)[O-])[C@@]1(C)CC[C@@H](O)C2
Status: approved, chemically balanced.

Enzymes curated in Swiss-Prot (1 proteins, 1 organisms):
- Clostridium scindens (strain JCM 10418 / VPI 12708): baiF, Bile acid CoA-transferase BaiF (P19413; physiological direction left-to-right; experimental; PMID:22021638)

Literature: PMID:22021638
